An enzyme

## Reaction
- ATP = 3',5'-cyclic AMP + diphosphate

## Reactions in KEGG
- GTP <=> 3',5'-Cyclic GMP + Diphosphate (R00434)
- ATP <=> 3',5'-Cyclic AMP + Diphosphate (R00089)

## Substrates
- ATP

## Products
- 3',5'-cyclic AMP; diphosphate

## Pathways
- Purine metabolism (map00230)
- Metabolic pathways (map01100)

Name of this enzyme: adenylate cyclase
EC 4.6.1.1
Class: Lyases > Phosphorus-oxygen lyases > Phosphorus-oxygen lyases (only sub-subclass identified to date)
Systematic name: ATP diphosphate-lyase (cyclizing; 3',5'-cyclic-AMP-forming)
Also called: adenylylcyclase; adenyl cyclase; 3',5'-cyclic AMP synthetase; ATP diphosphate-lyase (cyclizing)

## Comment
- Also acts on dATP to form 3',5'-cyclic dAMP. Requires pyruvate. Activated by NAD+ in the presence of EC 2.4.2.31 NAD(P)+---arginine ADP-ribosyltransferase.

## Orthologs
- adenylate cyclase, class 2 (cyaB, K05873)
- adenylate cyclase 3 (ADCY3, K08043): human ADCY3
- adenylate cyclase, class 1 (cyaA, K05851): E. coli cyaA
- adenylate cyclase 7 (ADCY7, K08047): human ADCY7
- adenylate cyclase 5 (ADCY5, K08045): human ADCY5
- anthrax edema toxin adenylate cyclase (cyaA, K11029)
- adenylate cyclase 2 (ADCY2, K08042): human ADCY2
- adenylate cyclase 9 (ADCY9, K08049): human ADCY9
- adenylate cyclase 10 (ADCY10, K11265): human ADCY10
- adenylate cyclase 8 (ADCY8, K08048): human ADCY8
- adenylate cyclase 1 (ADCY1, K08041): human ADCY1
- adenylate cyclase 4 (ADCY4, K08044): human ADCY4
- adenylate cyclase 6 (ADCY6, K08046): human ADCY6
- adenylate cyclase (K01768): budding yeast CYR1
- bifunctional hemolysin/adenylate cyclase (cyaA, K22944)

## History
- EC 4.6.1.1 created 1972

## References
- Hirata M and Hayaishi O. Adenyl cyclase of Brevibacterium liquefaciens. Biochim Biophys Acta 149:1-11 (1967) PMID:4295782
